Riboflavin biosynthesis in Methanopyrus kandleri (strain AV19 / DSM 6324 / JCM 9639 / NBRC 100938)

Class: Cofactor biosynthesis

Sub-pathway: riboflavin from 2-hydroxy-3-oxobutyl phosphate and 5-amino-6-(D-ribitylamino)uracil
Step 1 of 2: 6,7-dimethyl-8-ribityllumazine synthase, gene ribH (MK0281), UniProt Q8TYL5, EC 2.5.1.78
  (2S)-2-hydroxy-3-oxobutyl phosphate + 5-amino-6-(D-ribitylamino)uracil = 6,7-dimethyl-8-(1-D-ribityl)lumazine + phosphate + 2 H2O + H(+) [RHEA:26152]
  Function: Catalyzes the formation of 6,7-dimethyl-8-ribityllumazine by condensation of 5-amino-6-(D-ribitylamino)uracil with 3,4-dihydroxy-2-butanone 4-phosphate. This is the penultimate step in the biosynthesis of riboflavin.
  Evidence for the pathway: by sequence model
